Type: synthetic organic

Targets:
1. HCA2 receptor [HCAR2] (agonist, full agonist; pKi 6.7; human; PMID 21167710)
2. HCA2 receptor [HCAR2] (agonist, full agonist, selective; pEC50 5.0; human; PMID 18722346)

Ligand: monomethyl fumarate